Text mining of the figure suggests these Homo sapiens genes: PRX, HSF1, TF

Caption: Schematic representation of the putative steps in the redox signaling pathway leading to adaptive activation of transcription factors and upregulation of the expression of cytoprotective proteins following contractile activity in skeletal muscle. Prx, peroxiredoxins; NIK, NFκB inducing kinase; TF, transcription factor; ?, not demonstrated.
Paper: Interactions Between Reactive Oxygen Species Generated by Contractile Activity and Aging in Skeletal Muscle?. Malcolm J. Jackson. Antioxid Redox Signal. 2013 Sep 10;19(8):804-812. PMC3749718, FIG. 7
Pathway figure: The putative steps in the redox signaling pathway leading to adaptive activation of transcription factors and upregulation of the expression of cytoprotective proteins following contractile activity in skeletal muscle
